RHEA:12460: fumarate hydratase

Enzyme classification: EC 4.2.1.2, fumarate hydratase
Equation: (S)-malate = fumarate + H2O
Participants:
- (S)-malate [(S)-malate(2−)]: CHEBI:15589; formula C4H4O5, charge -2; SMILES O=C([O-])C[C@H](O)C(=O)[O-]
- fumarate [fumarate(2−)]: CHEBI:29806; formula C4H2O4, charge -2; SMILES O=C([O-])/C=C/C(=O)[O-]
- H2O [water]: CHEBI:15377; formula H2O, charge 0; SMILES O
Reaction SMILES (left to right): O=C([O-])C[C@H](O)C(=O)[O-]>>O=C([O-])/C=C/C(=O)[O-].[H]O[H]
Status: approved, chemically balanced.
Gene Ontology function: GO:0004333 fumarate hydratase activity
Cross-references: Reactome R-HSA-70982.5; EcoCyc FUMHYDR-RXN; MetaCyc FUMHYDR-RXN; KEGG R01082

Enzymes curated in Swiss-Prot (118 proteins, 101 organisms):
- Arabidopsis thaliana (Mouse-ear cress): FUM1, Fumarate hydratase 1, mitochondrial (P93033; physiological direction left-to-right and right-to-left; experimental; PMID:29688630); FUM2, Fumarate hydratase 2 (Q9FI53; physiological direction left-to-right and right-to-left; experimental; PMID:29688630)
- Escherichia coli (strain K12): fumC, Fumarate hydratase class II (P05042; experimental; PMID:1917897, PMID:3282546); fumA, Fumarate hydratase class I, aerobic (P0AC33; experimental; PMID:1329945, PMID:23405168, PMID:8422384); fumD, Fumarase D (P0ACX5; experimental; PMID:27941785); fumE, Fumarase E (P11663; experimental; PMID:27941785); fumB, Fumarate hydratase class I, anaerobic (P14407; experimental; PMID:23405168)
- Homo sapiens (Human): FH, Fumarate hydratase, mitochondrial (P07954; experimental; PMID:30761759, PMID:30718813)
- Leishmania major: FH2, Fumarate hydratase 2 (E9AE57; physiological direction left-to-right and right-to-left; experimental; PMID:22569531, PMID:27528683, PMID:30645090); FH1, Fumarate hydratase 1, mitochondrial (Q4QAU9; physiological direction left-to-right and right-to-left; experimental; PMID:22569531, PMID:30645090)
- Pseudomonas aeruginosa (strain ATCC 15692 / DSM 22644 / CIP 104116 / JCM 14847 / LMG 12228 / 1C / PRS 101 / PAO1): fumC2, Fumarate hydratase class II 2 (Q51404; experimental; PMID:8806672); fumC1, Fumarate hydratase class II 1 (Q9I587; by sequence model)
- Saccharolobus solfataricus (strain ATCC 35092 / DSM 1617 / JCM 11322 / P2) (Sulfolobus solfataricus): fumC, Fumarate hydratase class II (P39461; experimental; PMID:2124611)
- Saccharomyces cerevisiae (strain ATCC 204508 / S288c) (Baker's yeast): FUM1, Fumarate hydratase, mitochondrial (P08417; physiological direction left-to-right and right-to-left; experimental; PMID:11585823, PMID:20231875, PMID:3040736)
- Schistosoma mansoni (Blood fluke): Smp_158240, Fumarate hydratase (A0A3Q0KQY7; experimental; PMID:33549669)
- Sus scrofa (Pig): FH, Fumarate hydratase, mitochondrial (P10173; physiological direction right-to-left; experimental; PMID:21498518)
- Agrobacterium fabrum (strain C58 / ATCC 33970) (Agrobacterium tumefaciens (strain C58)): fumC, Fumarate hydratase class II (Q8UEY7; by sequence model)
- Bacillus anthracis: fumC, Fumarate hydratase class II (Q81SA0; by sequence model)
- Bacillus cereus (strain ATCC 14579 / DSM 31 / CCUG 7414 / JCM 2152 / NBRC 15305 / NCIMB 9373 / NCTC 2599 / NRRL B-3711): fumC, Fumarate hydratase class II (Q81F85; by sequence model)
- Bacillus subtilis (strain 168): fumC, Fumarate hydratase class II (P07343; by sequence model)
- Blochmanniella floridana: fumC, Fumarate hydratase class II (Q7VR50; by sequence model)
- Bordetella bronchiseptica (strain ATCC BAA-588 / NCTC 13252 / RB50) (Alcaligenes bronchisepticus): fumC, Fumarate hydratase class II (Q7WG65; by sequence model)
- Bordetella parapertussis (strain 12822 / ATCC BAA-587 / NCTC 13253): fumC, Fumarate hydratase class II (Q7W4N9; by sequence model)
- Bordetella pertussis (strain Tohama I / ATCC BAA-589 / NCTC 13251): fumC, Fumarate hydratase class II (Q7W0A2; by sequence model)
- Bradyrhizobium diazoefficiens (strain JCM 10833 / BCRC 13528 / IAM 13628 / NBRC 14792 / USDA 110): fumC2, Fumarate hydratase class II 2 (P28894; by sequence model); fumC1, Fumarate hydratase class II 1 (Q89XM2; by sequence model)
- Brucella melitensis biotype 1 (strain ATCC 23456 / CCUG 17765 / NCTC 10094 / 16M): fumC, Fumarate hydratase class II (Q8YB50; by sequence model)
- Brucella suis biovar 1 (strain 1330): fumC, Fumarate hydratase class II (Q8FX90; by sequence model)
- Caenorhabditis elegans: fum-1, Probable fumarate hydratase, mitochondrial (O17214; by similarity)
- Campylobacter jejuni subsp. jejuni serotype O:2 (strain ATCC 700819 / NCTC 11168): fumC, Fumarate hydratase class II (O69294; by sequence model)
- Caulobacter vibrioides (strain ATCC 19089 / CIP 103742 / CB 15) (Caulobacter crescentus): fumC, Fumarate hydratase class II (Q9A6I5; by sequence model)
- Chlamydia caviae (strain ATCC VR-813 / DSM 19441 / 03DC25 / GPIC) (Chlamydophila caviae): fumC, Fumarate hydratase class II (Q822D5; by sequence model)
- Chlamydia muridarum (strain MoPn / Nigg): fumC, Fumarate hydratase class II (Q9PL64; by sequence model)
- Chlamydia pneumoniae (Chlamydophila pneumoniae): fumC, Fumarate hydratase class II (Q9Z6P6; by sequence model)
- Chlamydia trachomatis serovar D (strain ATCC VR-885 / DSM 19411 / UW-3/Cx): fumC, Fumarate hydratase class II (O84863; by sequence model)
- Chromobacterium violaceum (strain ATCC 12472 / DSM 30191 / JCM 1249 / CCUG 213 / NBRC 12614 / NCIMB 9131 / NCTC 9757 / MK): fumC, Fumarate hydratase class II (Q7NZ02; by sequence model)
- Corynebacterium efficiens (strain DSM 44549 / YS-314 / AJ 12310 / JCM 11189 / NBRC 100395): fumC, Fumarate hydratase class II (Q8FQP8; by sequence model)
- Corynebacterium glutamicum (strain ATCC 13032 / DSM 20300 / JCM 1318 / BCRC 11384 / CCUG 27702 / LMG 3730 / NBRC 12168 / NCIMB 10025 / NRRL B-2784 / 534): fumC, Fumarate hydratase class II (Q8NRN8; by sequence model)
- Coxiella burnetii (strain RSA 493 / Nine Mile phase I): fumC, Fumarate hydratase class II (Q83CL8; by sequence model)
- Danio rerio (Zebrafish) (Brachydanio rerio): fh, Fumarate hydratase, mitochondrial (Q7SX99; physiological direction right-to-left; by similarity)
- Deinococcus radiodurans (strain ATCC 13939 / DSM 20539 / JCM 16871 / CCUG 27074 / LMG 4051 / NBRC 15346 / NCIMB 9279 / VKM B-1422 / R1): fumC, Fumarate hydratase class II (Q9RR70; by sequence model)
- Dictyostelium discoideum (Social amoeba): fumH, Fumarate hydratase, mitochondrial (Q54VA2; by similarity)
- Escherichia coli O157:H7: fumD, Fumarase D (P0ACX7; by similarity); fumA, Fumarate hydratase class I, aerobic (Q8X4P8; by similarity); fumC, Fumarate hydratase class II (Q8X769; by sequence model)
- Escherichia coli O6:H1 (strain CFT073 / ATCC 700928 / UPEC): fumA, Fumarate hydratase class I, aerobic (P0AC34; by similarity); fumD, Fumarase D (P0ACX6; by similarity); fumC, Fumarate hydratase class II (Q8FHA7; by sequence model)
- Geobacillus stearothermophilus (Bacillus stearothermophilus): fumA, Putative fumarate hydratase class I (Q04718; by similarity)
- Haemophilus ducreyi (strain 35000HP / ATCC 700724): fumC, Fumarate hydratase class II (Q7VKC9; by sequence model)
- Haemophilus influenzae (strain ATCC 51907 / DSM 11121 / KW20 / Rd): fumC, Fumarate hydratase class II (P71384; by sequence model)
- Halalkalibacterium halodurans (strain ATCC BAA-125 / DSM 18197 / FERM 7344 / JCM 9153 / C-125) (Bacillus halodurans): fumC, Fumarate hydratase class II (Q9KCX4; by sequence model)
- Halobacterium salinarum (strain ATCC 700922 / JCM 11081 / NRC-1) (Halobacterium halobium): fumC, Fumarate hydratase class II (Q9HQ29; by sequence model)
- Helicobacter pylori (strain ATCC 700392 / 26695) (Campylobacter pylori): fumC, Fumarate hydratase class II (O25883; by sequence model)
- Helicobacter pylori (strain J99 / ATCC 700824) (Campylobacter pylori J99): fumC, Fumarate hydratase class II (Q9ZJQ9; by sequence model)
- Leptospira interrogans serogroup Icterohaemorrhagiae serovar Lai (strain 56601): fumC, Fumarate hydratase class II (Q8F9L0; by sequence model)
- Leptospira interrogans serogroup Icterohaemorrhagiae serovar copenhageni (strain Fiocruz L1-130): fumC, Fumarate hydratase class II (Q72VY3; by sequence model)
- Listeria innocua serovar 6a (strain ATCC BAA-680 / CLIP 11262): fumC, Fumarate hydratase class II (Q929E8; by sequence model)
- Listeria monocytogenes serotype 4b (strain F2365): fumC, Fumarate hydratase class II (Q71XE0; by sequence model)
- Listeria monocytogenes serovar 1/2a (strain ATCC BAA-679 / EGD-e): fumC, Fumarate hydratase class II (Q8Y551; by sequence model)
- Macaca fascicularis (Crab-eating macaque) (Cynomolgus monkey): FH, Fumarate hydratase, mitochondrial (Q60HF9; physiological direction right-to-left; by similarity)
- Mesorhizobium japonicum (strain LMG 29417 / CECT 9101 / MAFF 303099) (Mesorhizobium loti (strain MAFF 303099)): fumC, Fumarate hydratase class II (Q983U5; by sequence model)
- Methanosarcina acetivorans (strain ATCC 35395 / DSM 2834 / JCM 12185 / C2A): fumC, Fumarate hydratase class II (Q8TS07; by sequence model)
- Methylorubrum extorquens (strain ATCC 14718 / DSM 1338 / JCM 2805 / NCIMB 9133 / AM1) (Methylobacterium extorquens): fumC, Fumarate hydratase class II (Q8KTE1; by sequence model)
- Mus musculus (Mouse): Fh, Fumarate hydratase, mitochondrial (P97807; physiological direction right-to-left; by similarity)
- Mycobacterium bovis (strain ATCC BAA-935 / AF2122/97): fumC, Fumarate hydratase class II (Q7U0N6; by sequence model)
- Mycobacterium tuberculosis (strain ATCC 25618 / H37Rv): fumC, Fumarate hydratase class II (P9WN93; curator inference; PMID:27325754)
- Mycobacterium tuberculosis (strain CDC 1551 / Oshkosh): fumC, Fumarate hydratase class II (P9WN92; by sequence model)
- Myxococcus xanthus (strain DK1622): fumC, Fumarate hydratase class II (P95331; by sequence model)
- Neisseria meningitidis serogroup A / serotype 4A (strain DSM 15465 / Z2491): fumC, Fumarate hydratase class II (Q9JTR0; by sequence model)
- Nitrosomonas europaea (strain ATCC 19718 / CIP 103999 / KCTC 2705 / NBRC 14298): fumC, Fumarate hydratase class II (Q82SM5; by sequence model)
- Oceanobacillus iheyensis (strain DSM 14371 / CIP 107618 / JCM 11309 / KCTC 3954 / HTE831): fumC, Fumarate hydratase class II (Q8CUH5; by sequence model)
- Parasynechococcus marenigrum (strain WH8102): fumC, Fumarate hydratase class II (Q7U8I1; by sequence model)
- Pasteurella multocida (strain Pm70): fumC, Fumarate hydratase class II (Q9CMK1; by sequence model)
- Photorhabdus laumondii subsp. laumondii (strain DSM 15139 / CIP 105565 / TT01) (Photorhabdus luminescens subsp. laumondii): fumC, Fumarate hydratase class II (Q7N4H8; by sequence model)
- Prochlorococcus marinus (strain MIT 9313): fumC, Fumarate hydratase class II (Q7V5R2; by sequence model)
- Prochlorococcus marinus (strain SARG / CCMP1375 / SS120): fumC, Fumarate hydratase class II (Q7VA47; by sequence model)
- Prochlorococcus marinus subsp. pastoris (strain CCMP1986 / NIES-2087 / MED4): fumC, Fumarate hydratase class II (Q7V024; by sequence model)
- Pseudomonas putida (strain ATCC 47054 / DSM 6125 / CFBP 8728 / NCIMB 11950 / KT2440): fumC, Fumarate hydratase class II (Q88M20; by sequence model)
- Pseudomonas syringae pv. tomato (strain ATCC BAA-871 / DC3000): fumC, Fumarate hydratase class II (Q885V0; by sequence model)
- Ralstonia nicotianae (strain ATCC BAA-1114 / GMI1000) (Ralstonia solanacearum): fumC, Fumarate hydratase class II (Q8XQE8; by sequence model)
- Rattus norvegicus (Rat): Fh, Fumarate hydratase, mitochondrial (P14408; physiological direction right-to-left; by similarity)
- Rhizobium meliloti (strain 1021) (Ensifer meliloti) (Sinorhizobium meliloti): fumC, Fumarate hydratase class II (Q92PB6; by sequence model)
- Rhizopus oryzae (Mucormycosis agent) (Rhizopus arrhizus var. delemar): FUMR, Fumarate hydratase, mitochondrial (P55250; by similarity)
- Rickettsia bellii (strain RML369-C): fumC, Fumarate hydratase class II (Q1RHL6; by sequence model)
- Rickettsia conorii (strain ATCC VR-613 / Malish 7): fumC, Fumarate hydratase class II (Q92GW0; by sequence model)
- Rickettsia felis (strain ATCC VR-1525 / URRWXCal2) (Rickettsia azadi): fumC, Fumarate hydratase class II (Q4UMT4; by sequence model)
- Rickettsia prowazekii (strain Madrid E): fumC, Fumarate hydratase class II (Q9ZCQ4; by sequence model)
- Rickettsia typhi (strain ATCC VR-144 / Wilmington): fumC, Fumarate hydratase class II (Q68W74; by sequence model)
- Salmonella typhi: fumD, Fumarase D (P0A1T5; by similarity); fumC, Fumarate hydratase class II (Q8Z6R6; by sequence model)
- Salmonella typhimurium (strain LT2 / SGSC1412 / ATCC 700720): fumD, Fumarase D (P0A1T4; by similarity); fumA, Fumarate hydratase class I, aerobic (P40720; by similarity); fumC, Fumarate hydratase class II (Q8ZPL7; by sequence model)
- Schizosaccharomyces pombe (strain 972 / ATCC 24843) (Fission yeast): fum1, Fumarate hydratase, mitochondrial (O94552; by similarity)
- Shigella flexneri: fumD, Fumarase D (P0ACX8; by similarity); fumC, Fumarate hydratase class II (Q83ML8; by sequence model); fumE, Fumarase E (Q83Q96; by similarity)
- Staphylococcus aureus (strain COL): fumC, Fumarate hydratase class II (Q5HES4; by sequence model)
- Staphylococcus aureus (strain MRSA252): fumC, Fumarate hydratase class II (Q6GFK5; by sequence model)
- Staphylococcus aureus (strain MSSA476): fumC, Fumarate hydratase class II (Q6G884; by sequence model)
- Staphylococcus aureus (strain MW2): fumC, Fumarate hydratase class II (Q8NVV1; by sequence model)
- Staphylococcus aureus (strain Mu50 / ATCC 700699): fumC, Fumarate hydratase class II (P64172; by sequence model)
- Staphylococcus aureus (strain N315): fumC, Fumarate hydratase class II (P64173; by sequence model)
- Staphylococcus epidermidis (strain ATCC 12228 / FDA PCI 1200): fumC, Fumarate hydratase class II (Q8CNR1; by sequence model)
- Staphylococcus epidermidis (strain ATCC 35984 / DSM 28319 / BCRC 17069 / CCUG 31568 / BM 3577 / RP62A): fumC, Fumarate hydratase class II (Q5HN85; by sequence model)
- Staphylococcus haemolyticus (strain JCSC1435): fumC, Fumarate hydratase class II (Q4L7F5; by sequence model)
- Staphylococcus saprophyticus subsp. saprophyticus (strain ATCC 15305 / DSM 20229 / NCIMB 8711 / NCTC 7292 / S-41): fumC, Fumarate hydratase class II (Q49YP8; by sequence model)
- Streptomyces avermitilis (strain ATCC 31267 / DSM 46492 / JCM 5070 / NBRC 14893 / NCIMB 12804 / NRRL 8165 / MA-4680): fumC, Fumarate hydratase class II (Q82ID7; by sequence model)
- Streptomyces coelicolor (strain ATCC BAA-471 / A3(2) / M145): fumC, Fumarate hydratase class II (Q9FBN6; by sequence model)
- Synechocystis sp. (strain ATCC 27184 / PCC 6803 / Kazusa): fumC, Fumarate hydratase class II (Q55674; by sequence model)
- Thermosynechococcus vestitus (strain NIES-2133 / IAM M-273 / BP-1): fumC, Fumarate hydratase class II (Q8DIP7; by sequence model)
- Thermus aquaticus: fumC, Fumarate hydratase class II (Q60022; by sequence model)
- Thermus thermophilus (strain ATCC BAA-163 / DSM 7039 / HB27): fumC, Fumarate hydratase class II (O66271; by sequence model)
- Wigglesworthia glossinidia brevipalpis: fumC, Fumarate hydratase class II (Q8D2L3; by sequence model)
- Xylella fastidiosa (strain 9a5c): fumC, Fumarate hydratase class II (Q9PD25; by sequence model)
- Xylella fastidiosa (strain Temecula1 / ATCC 700964): fumC, Fumarate hydratase class II (Q87DC2; by sequence model)
- Yersinia pestis: fumC, Fumarate hydratase class II (Q8ZEB6; by sequence model)

Literature: PMID:14247669, PMID:27941785
